# Sensor protein PhoQ (Sensor protein phoQ, phoQ, UniProt P23837)

Organism: Escherichia coli K-12
EC: 2.7.13.3; 3.1.3.-

## Function
Involved in ATP binding. Member of the two-component regulatory system phoQ/phoP involved in adaptation to low Mg(2+) environments and the control of acid resistance genes. In presence of low periplasmic Mg(2+) concentrations, phoQ functions as a membrane-associated protein kinase that undergoes autophosphorylation and subsequently transfers the phosphate to phoP, which results in the expression of phoP-activated genes (PAG) and repression of phoP-repressed genes (PRG). In presence of high periplasmic Mg(2+) concentrations, acts as a protein phosphatase that dephosphorylates phospho-phoP, which results in the repression of phoP-activated genes and may lead to expression of some phoP- repressed genes. Mediates magnesium influx to the cytosol by activation of mgtA. Promotes expression of the two- component regulatory system rstA/rstB and transcription of the hemL, mgrB, nagA, slyB, vboR and yrbL genes.

## Reactions it takes part in
phoP + PhoQ sensory histidine kinase - phosphorylated => PhoP-Phosphorylated DNA-binding transcriptional dual regulator + Sensor protein PhoQ